A KEGG ortholog group

Functional classification
  KEGG Orthology (KO) > Brite Hierarchies > Protein families: genetic information processing > Spliceosome
  Spliceosome > Other splicing related proteins > Spliceosome associated proteins (SAPs) > Other SAPs

This ortholog is paraspeckle component 1.
KEGG ortholog K24993
Symbol: PSPC1

Genes in model organisms
  Homo sapiens (human): PSPC1
  Mus musculus (house mouse): Pspc1
  Rattus norvegicus (rat): Pspc1
  Danio rerio (zebrafish): pspc1

References
  Fox AH et al. Paraspeckles: a novel nuclear domain. Curr Biol 12:13-25 (2002) PMID:11790299
